Reaction: (S)-malate [side 1] + fumarate [side 2] = (S)-malate [side 2] + fumarate [side 1]
Mass and charge balanced. Transport between compartments.
Compounds:
- (S)-malate (MNXM1107192; chebi:15589), C4H4O5, charge -2, SMILES O=C([O-])C[C@H](O)C(=O)[O-]
- fumarate (MNXM737340; chebi:29806), C4H2O4, charge -2, SMILES O=C([O-])/C=C/C(=O)[O-]

The same reaction in each source database:
- BiGG: L-Malate [cytosol] + Fumarate [mitochondrion] = Fumarate [cytosol] + L-Malate [mitochondrion]
- VMH: Fumarate [cytosol] + L-malate [mitochondrion] => L-malate [cytosol] + Fumarate [mitochondrion]

Names: Mitochondrial Carrier (MC)
EC numbers: 2.A.29.2.2
Source identifiers: BiGG r0822, VMH r0822
MetaNetX MNXR105394
